Phosphoacetylglucosamine mutase (PGM3, UniProt O95394)

Organism: Homo sapiens
Cofactors: Magnesium
EC: 5.4.2.3

Reactions catalysed
N-Acetyl-D-Glucosamine 6-Phosphate <=> N-Acetyl-glucosamine 1-phosphate

Function
Interconverts GlcNAc-6-P and GlcNAc-1-P.